AMP biosynthesis via salvage pathway in Mycoplasmopsis pulmonis (strain UAB CTIP) (Mycoplasma pulmonis)

Class: Purine metabolism

Sub-pathway: AMP from ADP
Step 1 of 1: Adenylate kinase, gene adk (MYPU_5670), UniProt Q98Q02, EC 2.7.4.3
  AMP + ATP = 2 ADP [RHEA:12973]
  Location: Cytoplasm
  Function: Catalyzes the reversible transfer of the terminal phosphate group between ATP and AMP. Plays an important role in cellular energy homeostasis and in adenine nucleotide metabolism.
  Evidence for the pathway: by sequence model

Sub-pathway: AMP from adenine
Step 1 of 1: Adenine phosphoribosyltransferase, gene apt (MYPU_3220), UniProt Q98QN9, EC 2.4.2.7
  AMP + diphosphate = 5-phospho-alpha-D-ribose 1-diphosphate + adenine [RHEA:16609]
  Location: Cytoplasm
  Function: Catalyzes a salvage reaction resulting in the formation of AMP, that is energically less costly than de novo synthesis.
  Evidence for the pathway: by sequence model
